Organism: Francisella tularensis subsp. holarctica (strain OSU18)

Sub-pathway: chorismate from D-erythrose 4-phosphate and phosphoenolpyruvate
Step 2 of 7: 3-dehydroquinate synthase, gene aroB (FTH_0795), UniProt Q0BMF4, EC 4.2.3.4
  7-phospho-2-dehydro-3-deoxy-D-arabino-heptonate = 3-dehydroquinate + phosphate [RHEA:21968]
  Cofactors: Co(2+), Zn(2+), NAD(+)
  Location: Cytoplasm
  Evidence for the pathway: by sequence model
Step 3 of 7: 3-dehydroquinate dehydratase, gene aroQ (FTH_1539), UniProt Q0BKP9, EC 4.2.1.10
  3-dehydroquinate = 3-dehydroshikimate + H2O [RHEA:21096]
  Evidence for the pathway: by sequence model
Step 5 of 7: Shikimate kinase, gene aroK (FTH_0794), UniProt Q0BMF5, EC 2.7.1.71
  shikimate + ATP = 3-phosphoshikimate + ADP + H(+) [RHEA:13121]
  Cofactors: Mg(2+)
  Location: Cytoplasm
  Function: Catalyzes the specific phosphorylation of the 3-hydroxyl group of shikimic acid using ATP as a cosubstrate.
  Evidence for the pathway: by sequence model
Step 7 of 7: Chorismate synthase, gene aroC (FTH_0370), UniProt Q0BNG4, EC 4.2.3.5
  5-O-(1-carboxyvinyl)-3-phosphoshikimate = chorismate + phosphate [RHEA:21020]
  Cofactors: FMNH2
  Function: Catalyzes the anti-1,4-elimination of the C-3 phosphate and the C-6 proR hydrogen from 5-enolpyruvylshikimate-3-phosphate (EPSP) to yield chorismate, which is the branch point compound that serves as the starting substrate for the three terminal pathways of aromatic amino acid biosynthesis. This reaction introduces a second double bond into the aromatic ring system.
  Evidence for the pathway: by sequence model

Pathway: chorismate biosynthesis (metabolic intermediate biosynthesis) in Francisella tularensis subsp. holarctica (strain OSU18).
